Pathway figure: Leaf Extract and Active Fractions of Dillenia pentagyna Roxb. Reduce In Vitro Human Cancer Cell Migration Via NFKB Pathway
Paper: Leaf Extract and Active Fractions of Dillenia pentagyna Roxb. Reduce In Vitro Human Cancer Cell Migration Via NF-κB Pathway. Debapriya De, et al. Integr Cancer Ther. 2022;21:15347354221128832. PMC9703490, F15

Caption: Pictorial diagram showing the inhibition of in vitro metastasis by EELDP and active fractions (F6 and F8) treatment. “Up arrow” and “down arrow” represents the up-regulation and down-regulation of the genes respectively.
